Pyridoxal 5'-phosphate salvage in Leptospira biflexa serovar Patoc (strain Patoc 1 / Ames)

Class: Cofactor metabolism

Sub-pathway: pyridoxal 5'-phosphate from pyridoxamine 5'-phosphate
Step 1 of 1: Pyridoxine/pyridoxamine 5'-phosphate oxidase, gene pdxH (LBF_1353), UniProt B0SGE9, EC 1.4.3.5
  pyridoxamine 5'-phosphate + O2 + H2O = pyridoxal 5'-phosphate + H2O2 + NH4(+) [RHEA:15817]
  pyridoxine 5'-phosphate + O2 = pyridoxal 5'-phosphate + H2O2 [RHEA:15149]
  Cofactors: FMN
  Function: Catalyzes the oxidation of either pyridoxine 5'-phosphate (PNP) or pyridoxamine 5'-phosphate (PMP) into pyridoxal 5'-phosphate (PLP).
  Evidence for the pathway: by sequence model

Sub-pathway: pyridoxal 5'-phosphate from pyridoxine 5'-phosphate
Step 1 of 1: Pyridoxine/pyridoxamine 5'-phosphate oxidase, gene pdxH (LBF_1353), UniProt B0SGE9, EC 1.4.3.5
  pyridoxamine 5'-phosphate + O2 + H2O = pyridoxal 5'-phosphate + H2O2 + NH4(+) [RHEA:15817]
  pyridoxine 5'-phosphate + O2 = pyridoxal 5'-phosphate + H2O2 [RHEA:15149]
  Cofactors: FMN
  Evidence for the pathway: by sequence model
